GFI1B: pathway-derived functional interactions
Reactome functional interaction network. Organism: Homo sapiens.

- GFI1B is acted on by [expression control] CTCF.